iY75_1357: tRNA Charging
Organism: Escherichia coli str. K-12 substr. W3110
22 reactions and 23 genes.

- L-Alanine + ATP + TRNA(Ala) → L-Alanyl-tRNA(Ala) + AMP + Diphosphate in the cytosol. Alanyl-tRNA synthetase (EC 6.1.1.7), encoded by Y7U_RS14015. MetaNetX MNXR95701.
- L-Arginine + ATP + TRNA(Arg) → AMP + L-Arginyl-tRNA(Arg) + Diphosphate in the cytosol. Arginyl-tRNA synthetase (EC 6.1.1.19), encoded by Y7U_RS09850. KEGG R03646; MetaNetX MNXR95950.
- L-Asparagine + ATP + TRNA Asn → AMP + L-Asparaginyl-tRNA(Asn) + Diphosphate in the cytosol. Asparaginyl-tRNA synthetase (EC 6.1.1.22), encoded by Y7U_RS04830. KEGG R03648; MetaNetX MNXR96064.
- L-Aspartate + ATP + TRNA(Asp) → AMP + L-Aspartyl-tRNA(Asp) + Diphosphate in the cytosol. Aspartyl-tRNA synthetase (EC 6.1.1.12, 6.1.1.23), encoded by Y7U_RS09800. KEGG R05577; MetaNetX MNXR96101.
- ATP + Glycine + TRNA(Gly) → AMP + Glycyl-tRNA(Gly) + Diphosphate in the cytosol. Glycyl-tRNA synthetase (EC 6.1.1.14), encoded by glyS and Y7U_RS19340. KEGG R03654; MetaNetX MNXR100365.
- ATP + L-Histidine + TRNA(His) → AMP + L-Histidyl-tRNA(His) + Diphosphate in the cytosol. Histidyl-tRNA synthetase (EC 6.1.1.21), encoded by hisS. KEGG R03655; MetaNetX MNXR100643.
- ATP + L-Isoleucine + TRNA(Ile) → AMP + L-Isoleucyl-tRNA(Ile) + Diphosphate in the cytosol. Isoleucyl-tRNA synthetase (EC 6.1.1.5), encoded by ileS. KEGG R03656; MetaNetX MNXR100820.
- ATP + L-Lysine + TRNA(Lys) → AMP + L-Lysine-tRNA (Lys) + Diphosphate in the cytosol. Lysyl-tRNA synthetase (EC 6.1.1.6), encoded by lysS. KEGG R03658; MetaNetX MNXR101264.
- ATP + L-Leucine + TRNA(Leu) → AMP + L-Leucyl-tRNA(Leu) + Diphosphate in the cytosol. Leucyl-tRNA synthetase (EC 6.1.1.4), encoded by leuS. KEGG R03657; MetaNetX MNXR101053.
- ATP + L-Glutamine + TRNA(Gln) → AMP + L-Glutaminyl-tRNA(Gln) + Diphosphate in the cytosol. Glutaminyl-tRNA synthetase (EC 6.1.1.18), encoded by Y7U_RS03515. KEGG R03652; MetaNetX MNXR100257.
- ATP + L-Methionine + TRNA(Met) → AMP + L-Methionyl-tRNA (Met) + Diphosphate in the cytosol. Methionyl-tRNA synthetase (EC 6.1.1.10), encoded by metG. KEGG R03659; MetaNetX MNXR101488.
- 10-Formyltetrahydrofolate + L-Methionyl-tRNA (Met) → N-Formylmethionyl-tRNA + H+ + 5,6,7,8-Tetrahydrofolate in the cytosol. Methionyl-tRNA formyltransferase (EC 2.1.2.9), encoded by fmt. KEGG R03940; MetaNetX MNXR99604.
- ATP + L-Phenylalanine + TRNA(Phe) → AMP + L-Phenylalanyl-tRNA(Phe) + Diphosphate in the cytosol. Phenylalanyl-tRNA synthetase (EC 6.1.1.20), encoded by pheT and Y7U_RS08985. KEGG R03660; MetaNetX MNXR102634.
- ATP + L-Proline + TRNA(Pro) → AMP + Diphosphate + L-Prolyl-tRNA(Pro) in the cytosol. Prolyl-tRNA synthetase (EC 6.1.1.15), encoded by Y7U_RS00985. KEGG R03661; MetaNetX MNXR103208.
- ATP + L-Serine + TRNA(Ser) → AMP + Diphosphate + L-Seryl-tRNA(Ser) in the cytosol. Seryl-tRNA synthetase (EC 6.1.1.11), encoded by Y7U_RS04640. KEGG R03662; MetaNetX MNXR104350.
- ATP + L-Serine + TRNA(SeCys) → AMP + Diphosphate + L-Seryl-tRNA(Sec) in the cytosol. Seryl-tRNA synthetase (selenocystein) (EC 6.1.1.11), encoded by Y7U_RS04640. MetaNetX MNXR104309.
- Selenophosphate + L-Seryl-tRNA(Sec) → H+ + Phosphate + L-Selenocysteinyl-tRNA(Sec) in the cytosol. Selenocysteine synthase (EC 2.9.1.1), encoded by Y7U_RS19170. KEGG R08219; MetaNetX MNXR104314.
- ATP + TRNA(Tyr) + L-Tyrosine → AMP + Diphosphate + L-Tyrosyl-tRNA(Tyr) in the cytosol. Tyrosyl-tRNA synthetase (EC 6.1.1.1), encoded by Y7U_RS08585. KEGG R02918; MetaNetX MNXR105001.
- ATP + L-Threonine + TRNA(Thr) → AMP + Diphosphate + L-Threonyl-tRNA(Thr) in the cytosol. Threonyl-tRNA synthetase (EC 6.1.1.3), encoded by thrS. KEGG R03663; MetaNetX MNXR104848.
- ATP + TRNA(Trp) + L-Tryptophan → AMP + Diphosphate + L-Tryptophanyl-tRNA(Trp) in the cytosol. Tryptophanyl-tRNA synthetase (EC 6.1.1.2), encoded by Y7U_RS20280. KEGG R03664; MetaNetX MNXR104948.
- ATP + TRNA(Val) + L-Valine → AMP + Diphosphate + L-Valyl-tRNA(Val) in the cytosol. Valyl-tRNA synthetase (EC 6.1.1.9), encoded by Y7U_RS22135. KEGG R03665; MetaNetX MNXR105186.
- ATP + L-Cysteine + TRNA(Cys) → AMP + L-Cysteinyl-tRNA(Cys) + Diphosphate in the cytosol. Cysteinyl-tRNA synthetase (EC 6.1.1.16, 6.1.1.15), encoded by cysS. KEGG R03650; MetaNetX MNXR97018.